Pathway figure: Simplified representation of the JNK signaling pathway in relation to the GR phosphorylation
Paper: Modulation of c-Jun N-Terminal Kinase Signaling and Specific Glucocorticoid Receptor Phosphorylation in the Treatment of Major Depression. Milica J. Jovicic, et al. Med Hypotheses. ;85(3):291-294. PMC4549182, F1
Text mining of the figure suggests these Homo sapiens genes: ARAF, MAP3K2, MAP3K8, MAP2K1, MAPK9, BRAF, MAPK10, TAOK3, MAP2K2, MAP3K1, MAP2K7, MAP2K4, TAOK1, MAP3K15, MAPK8, MAP3K21, MAP3K3, MAP3K4, MAP2K3, MAP3K9, MAP3K10, MAP3K20, RAF1, MAP3K19, TAOK2, MAP3K7, MAP3K12, MAP3K5, MAP3K14, MAP3K6, MAP2K6, MAP3K13, MAP2K5, MAP3K11

Caption: Simplified representation of the JNK signaling pathway in relation to the GR phosphorylation. Two kinases in the three-level module (MAP2K, JNK) are considered as potential targets for inhibition.
